PRDX4: innate immunity interactions
Curated in InnateDB. Organism: Homo sapiens.

- BMI1 physically associates with PRDX4 (physical association). coimmunoprecipitation, epithelial cell, prostate gland, PMID 24457600
- LBP physically associates with PRDX4 (physical association). coimmunoprecipitation, epithelial cell, embryonic kidney cell line, PMID 21988832
- LBP physically associates with PRDX4 (physical association). pull down, epithelial cell, embryonic kidney cell line, PMID 21988832